Candidate Homo sapiens genes, from OCR of the figure and alias matching: METTL14, ALKBH5, MGA, FTO, MAP3K9, EIF4B, AKT1S1, ELAVL1, MTOR, SOX4

Caption: m6A-driven regulation of circRNAs in therapeutic resistance of gastric cancer. From left to right: (1) The METTL14–circUGGT2 axis exemplifies a critical pathway underlying chemoresistance in GC. (2) The METTL14–circORC5 axis illustrates how loss of m6A regulation promotes GC growth and survival. (3) Circ_0035277, stabilized by ELAVL1, promotes GC cell proliferation and migration. (4) Circ_0112136 is stabilized by FTO, promoting GC progression and multidrug resistance. (5) The FTO–circFAM192A–SLC7A5 axis promotes GC cell proliferation and survival under therapeutic stress. (6) The ALKBH5–circFOXP1 axis is pivotal in GC progression
Paper: The m6A-circRNA axis: a therapeutic prospect for gastric cancer. Zijia Li, et al. Cell Biol Toxicol. 2026 Mar 28;42(1). PMC13149710, F3
Pathway figure: m6A-driven regulation of circRNAs in therapeutic resistance of gastric cancer
